Pathway for glycosphingolipids (GSLs) biosynthesis
Biological Roles of Aberrantly Expressed Glycosphingolipids and Related Enzymes in Human Cancer Development and Progression. Dinghao Zhuo, et al. Front Physiol. 2018;9:466. PMC5943571, F1

Pathway for glycosphingolipids (GSLs) biosynthesis. Glc, glucose; Lac, lactosyl; Gal, galactose; GalNAc, N-acetylgalactosamine; GlcNAc, N-acetylglucosamine; Sia, sialic acid; b, globo-series; Lc3, lactotriaosylceramide; Lc4, neolactotetraosylceramide. The code names of gangliosides are according to . G refers to ganglioside, the second letter refers to the number of sialic acids residues (M, mono-; D, di-; T, tri-; Q, quad-; P, pent-), and the number (1, 2, 3, 4) refers to the order of migration of the ganglioside on thin-layer chromatography (e.g., GM4 > GM3 > GM2 > GM1).

Text mining of the figure suggests these Homo sapiens genes: B3GALT4, GHS, ST3GAL2
Text mining of the figure suggests these Mus musculus genes: B3galt4, Gh, St3gal2
